CCN4 (Homo sapiens): relations recorded in Comparative Toxicogenomics Database
This database curates links between chemicals and genes. Its gene-to-gene pairs are inferred by rule, often only because both genes are linked to the same chemical, so the cited papers may not show a direct effect.

CCN4 has its expression controlled by CREB1 [PMID 19238344]; CTNNB1 [PMID 19238344]; TNF.
CCN4 is affected by 1,1-bis(2-aminoethyl)-2-hydroxy-3-oxotriazane [PMID 19238344]; 4,4'-sulfonyldiphenol [PMID 27685785]; Arsenic [PMID 24675094]; Arsenic Trioxide [PMID 20458559, 26705709]; N(alpha)-methyl-L-tryptophan [PMID 31054353]; S-(1,2-dichlorovinyl)-L-cysteine [PMID 35811015]; U0126 [PMID 17320366]; actinomycin D [PMID 19238344]; benzo[a]pyrene [PMID 27901495]; bis(2-ethylhexyl) phthalate [PMID 31163220]; bisphenol A [PMID 31601247]; cadmium dichloride [PMID 21457566]; calcitriol [PMID 26485663]; cannabidiol [PMID 31250491]; cannabinoid [PMID 31250491]; cycloheximide [PMID 19238344]; cyclosporin A [PMID 33631201]; doxorubicin [PMID 29803840]; folic acid [PMID 17320366]; homocysteine [PMID 17320366]; indometacin [PMID 17054584]; lipopolysaccharide [PMID 35811015]; methotrexate [PMID 17320366]; methylmercury chloride [PMID 23103053, 23179753]; nitroprusside [PMID 19238344].
CCN4 is affected by ochratoxin A [PMID 27422291]; paraquat [PMID 35387687]; perfluorohexanesulfonic acid [PMID 25812627]; perfluorononanoic acid [PMID 25812627]; troglitazone [PMID 28934090]; tungsten molecular entity [PMID 28666766]; valproic acid [PMID 29154799].